UMP biosynthesis via salvage pathway in Salmonella choleraesuis (strain SC-B67)

Class: Pyrimidine metabolism

Sub-pathway: UMP from uracil
Step 1 of 1: Uracil phosphoribosyltransferase, gene upp (SCH_2495), UniProt Q57LL1, EC 2.4.2.9
  UMP + diphosphate = 5-phospho-alpha-D-ribose 1-diphosphate + uracil [RHEA:13017]
  Cofactors: Mg(2+)
  Regulation: Allosterically activated by GTP.
  Evidence for the pathway: by sequence model

Sub-pathway: UMP from uridine
Step 1 of 1: Uridine kinase, gene udk (SCH_2124), UniProt Q57MN1, EC 2.7.1.48
  uridine + ATP = UMP + ADP + H(+) [RHEA:16825]
  cytidine + ATP = CMP + ADP + H(+) [RHEA:24674]
  Location: Cytoplasm
  Evidence for the pathway: by sequence model
